Amino acid metabolism: Histidine metabolism in Phaeodactylum tricornutum CCAP 1055/1
Subsystem of iLB1027_lipid, a genome-scale metabolic model of Phaeodactylum tricornutum CCAP 1055/1. It holds 10 reactions and 7 genes.

1. ATP phosphoribosyltransferase, EC 2.4.2.17
   ATP + 5-Phospho-alpha-D-ribose 1-diphosphate => Diphosphate + 1-(5-Phosphoribosyl)-ATP  (cytosol)
   Genes: PHATRDRAFT_10025

2. Phosphoribosyl-ATP pyrophosphatase, EC 3.6.1.31
   H2O + 1-(5-Phosphoribosyl)-ATP => H+ + Diphosphate + 1-(5-Phosphoribosyl)-AMP  (cytosol)
   Genes: PHATRDRAFT_3140

3. Phosphoribosyl-AMP cyclohydrolase, EC 3.5.4.19
   H2O + 1-(5-Phosphoribosyl)-AMP => 1-(5-Phosphoribosyl)-5-[(5-phosphoribosylamino)methylideneamino]imidazole-4-carboxamide  (cytosol)
   Genes: PHATRDRAFT_3140

4. 1-(5-phosphoribosyl)-5-[(5-phosphoribosylamino)methylideneamino)imidazole-4-carboxamide isomerase, EC 5.3.1.16
   1-(5-Phosphoribosyl)-5-[(5-phosphoribosylamino)methylideneamino]imidazole-4-carboxamide => 5-[(5-phospho-1-deoxyribulos-1-ylamino)methylideneamino]-1-(5-phosphoribosyl)imidazole-4-carboxamide  (cytosol)
   Genes: PHATRDRAFT_50453

5. Imidazole-glycerol-3-phosphate synthase, EC 4.1.3.-, 2.4.2.-
   L-Glutamine + 5-[(5-phospho-1-deoxyribulos-1-ylamino)methylideneamino]-1-(5-phosphoribosyl)imidazole-4-carboxamide => 5-Amino-1-(5-Phospho-D-ribosyl)imidazole-4-carboxamide + D-erythro-1-(Imidazol-4-yl)glycerol 3-phosphate + L-Glutamate + H+  (cytosol)
   Genes: PHATRDRAFT_19324

6. Imidazoleglycerol-phosphate dehydratase, EC 4.2.1.19
   D-erythro-1-(Imidazol-4-yl)glycerol 3-phosphate => H2O + 3-(Imidazol-4-yl)-2-oxopropyl phosphate  (cytosol)
   Genes: PHATRDRAFT_12888

7. Histidinol-phosphate transaminase, EC 2.6.1.9
   L-Glutamate + 3-(Imidazol-4-yl)-2-oxopropyl phosphate <=> 2-Oxoglutarate + L-Histidinol phosphate  (cytosol)
   Genes: PHATRDRAFT_38891

8. Histidinol-phosphatase, EC 3.1.3.15
   H2O + L-Histidinol phosphate => L-Histidinol + Phosphate  (cytosol)
   Genes: PHATRDRAFT_12888

9. Histidinol dehydrogenase, EC 1.1.1.23
   H2O + L-Histidinol + 2 Nicotinamide adenine dinucleotide => 3 H+ + L-Histidine + 2 Nicotinamide adenine dinucleotide - reduced  (cytosol)
   Genes: PHATRDRAFT_9654

10. Histidine degradation to glu l
   3 H2O + L-Histidine => Formamide + L-Glutamate + Ammonium  (cytosol)